NB 598
Mus musculus, Comparative Toxicogenomics Database, MeSH C066059

Effects on cell and tissue processes:
- NB 598 results in decreased positive regulation of cholesterol biosynthetic process (PMID 16330322)
- [NB 598 results in decreased positive regulation of cholesterol biosynthetic process] which results in decreased abundance of Cholesterol (PMID 16330322)
- [NB 598 results in decreased positive regulation of cholesterol biosynthetic process] which results in decreased abundance of lanostenol (PMID 16330322)
- [NB 598 results in decreased positive regulation of cholesterol biosynthetic process] which results in decreased abundance of Lanosterol (PMID 16330322)
- [NB 598 results in decreased positive regulation of cholesterol biosynthetic process] which results in increased abundance of Squalene (PMID 16330322)
